EC 4.2.3.9, aristolochene synthase (SABIO-RK enzyme)
Other names: (2E,6E)-farnesyl diphosphate diphosphate-lyase (cyclizing, aristolochene-forming); sesquiterpene cyclase; trans,trans-farnesyl diphosphate aristolochene-lyase; trans,trans-farnesyl-diphosphate diphosphate-lyase (cyclizing, aristolochene-forming)
Class: Lyases > Carbon-oxygen lyases > Acting on phosphates

Reactions measured:
- trans,trans-Farnesyl diphosphate <-> Diphosphate + Aristolochene
- trans,trans-Farnesyl diphosphate <-> Diphosphate + (-)-Germacrene A